Caption: (A) A classical example of GPCR signaling pathway. Receptors, such as ADRB2, are in an inactive state until an agonist binds to activate the receptor. The activated receptor-G protein complex is formed resulting in GDP to GTP exchange by the G protein complex followed by the dissociation of the Gα subunit from the Gβγ dimer. Both Gα and Gβγ subunits, in turn, activate downstream effectors. Gαx represents the general Gα subunit followed by diagrams for Gα12/13, Gαi, Gαs, and Gαq pathways. (B) β-arrestins can function as adaptor/scaffolding molecules activating the ERK (MAPK) cascade. GRK phosphorylates the activated receptor recruiting β-arrestin to the phosphorylation sites along with Raf, ERK (MAPK), and MEK. This association triggers activation of the ERK (MAPK) cascade leading to cytosolic signaling pathways. were adapted from Pierce, et al. [].
Paper: G protein-coupled receptors: the evolution of structural insight. Samantha B. Gacasan, et al. AIMS Biophys. 2017;4(3):491-527. PMC6018013, F2
Pathway figure: A classical example of GPCR signaling pathway
